MNXR112720: R09287

Reaction: H(+) + aminohydroquinone + H2O = benzene-1,2,4-triol + NH4(+)
Mass and charge balanced.

The same reaction in each source database:
- KEGG R09287: Aminohydroquinone + H2O <=> Benzene-1,2,4-triol + Ammonia
- ModelSEED rxn16147 (R09287): H2O + H+ + Aminohydroquinone = NH3 + Hydroxyquinol
